menadiol
organism not stated, Comparative Toxicogenomics Database, MeSH C023885

Interactions in context:
- NQO1 protein results in increased chemical synthesis of menadiol (PMID 27558805)
